Organism: Lactococcus lactis subsp. cremoris (strain SK11)

Sub-pathway: D-ribose 5-phosphate from beta-D-ribopyranose
Step 1 of 2: D-ribose pyranase, gene rbsD (LACR_1801), UniProt Q02XM8, EC 5.4.99.62
  beta-D-ribopyranose = beta-D-ribofuranose [RHEA:25432]
  Location: Cytoplasm
  Evidence for the pathway: by sequence model

Pathway: D-ribose degradation (carbohydrate metabolism) in Lactococcus lactis subsp. cremoris (strain SK11).
